Equation: (2R,3S)-3-phenylcyclohexa-3,5-diene-1,2-diol + NAD(+) = biphenyl-2,3-diol + NADH + H(+)
Left side:
- (2R,3S)-3-phenylcyclohexa-3,5-diene-1,2-diol [(1S,2R)-3-phenylcyclohexa-3,5-diene-1,2-diol]: CHEBI:32922; formula C12H12O2, charge 0; SMILES O[C@@H]1C(c2ccccc2)=CC=C[C@@H]1O
- NAD(+) [NAD(1−)]: CHEBI:57540; formula C21H26N7O14P2, charge -1; SMILES NC(=O)c1ccc[n+]([C@@H]2O[C@H](COP(=O)([O-])OP(=O)([O-])OC[C@H]3O[C@@H](n4cnc5c(N)ncnc54)[C@H](O)[C@@H]3O)[C@@H](O)[C@H]2O)c1
Right side:
- biphenyl-2,3-diol: CHEBI:16205; formula C12H10O2, charge 0; SMILES Oc1cccc(-c2ccccc2)c1O
- NADH [NADH(2−)]: CHEBI:57945; formula C21H27N7O14P2, charge -2; SMILES NC(=O)C1=CN([C@@H]2O[C@H](COP(=O)([O-])OP(=O)([O-])OC[C@H]3O[C@@H](n4cnc5c(N)ncnc54)[C@H](O)[C@@H]3O)[C@@H](O)[C@H]2O)C=CC1
- H(+) [hydron]: CHEBI:15378; formula H, charge 1; SMILES [H+]
Reaction SMILES (left to right): O[C@@H]1C(C2=CC=CC=C2)=CC=C[C@@H]1O.NC(=O)C1=CC=C[N+]([C@@H]2O[C@H](COP(=O)([O-])OP(=O)([O-])OC[C@H]3O[C@@H](N4C=NC5=C4N=CN=C5N)[C@H](O)[C@@H]3O)[C@@H](O)[C@H]2O)=C1>>OC1=C(O)C(C2=CC=CC=C2)=CC=C1.NC(=O)C1=CN([C@@H]2O[C@H](COP(=O)([O-])OP(=O)([O-])OC[C@H]3O[C@@H](N4C=NC5=C4N=CN=C5N)[C@H](O)[C@@H]3O)[C@@H](O)[C@H]2O)C=CC1.[H+]
Status: approved, chemically balanced.

Enzymes curated in Swiss-Prot (6 proteins, 6 organisms):
- Comamonas testosteroni (Pseudomonas testosteroni): bphB (Q46381)
- Metapseudomonas furukawaii (Pseudomonas furukawaii): bphB (P08694)
- Paraburkholderia xenovorans (strain LB400): bphB (P47227)
- Pseudomonas putida (Arthrobacter siderocapsulatus): bphB (P72220)
- Pseudomonas sp. (strain KKS102): bphB (P50206)
- Rhodococcus globerulus: bphB (P47230)

Literature: PMID:9655331, PMID:21880718

Enzyme classification: EC 1.3.1.56, cis-2,3-dihydrobiphenyl-2,3-diol dehydrogenase
Gene Ontology function: GO:0018509 cis-2,3-dihydrobiphenyl-2,3-diol dehydrogenase activity
Cross-references: MetaCyc 1.3.1.56-RXN; KEGG R05239
Rhea entry RHEA:17033.
